Adenosine diphosphate ribose
Organism: Mus musculus

Receptors in cell-cell communication lists:
1. Cd38 (ADP-ribosyl cyclase/cyclic ADP-ribose hydrolase 1): listed by MEBOCOST; metabolite transporter
2. Trpm2 (Transient receptor potential cation channel subfamily M member 2): listed by MEBOCOST; metabolite receptor; PMID 22493272